# arginine/lysine/histidine transporter system substrate-binding protein
KEGG ortholog K23059
Symbol: artP, artI

[Pathways]
- ABC transporters (map02010)

[Functional classification]
- KEGG Orthology (KO) > Brite Hierarchies > Protein families: signaling and cellular processes > Transporters
- Transporters > ABC transporters, prokaryotic type > Phosphate and amino acid transporters > Arginine/lysine/histidine transporter

[Genes in model organisms]
- Bacillus subtilis subsp. subtilis 168: artP

[Cross-references]
- COG: COG0834
- TC: 3.A.1.3.15 3.A.1.3.27

[References]
- Sekowska A et al. Extracting biological information from DNA arrays: an unexpected link between arginine and methionine metabolism in Bacillus subtilis. Genome Biol 2:RESEARCH0019 (2001) doi:10.1186/gb-2001-2-6-research0019
